Target: SMYD2
Organism: Homo sapiens
Identifier: Q9NRG4
Protein name: N-lysine methyltransferase SMYD2

Regulation collected from pathway and interaction resources:
- HSP90AA1 (Heat shock protein HSP 90-alpha) activates SMYD2 [BioGRID, SPIKE; PMID 22028380, 18065756]
- MYC (Myc proto-oncogene protein) activates SMYD2 [SPIKE; PMID 17093053]
- Signalling regulators without a cited paper, each activates SMYD2: AKT1, CDK5, PTK2 [Wang]
- CEBPA (CCAAT/enhancer-binding protein alpha) induces transcription of SMYD2 [DoRothEA-A, HTRI, HTRIdb, PAZAR, DoRothEA confidence A; PMID 17242690]
- Binding partners, no direction known: PTGES3 [HINT, IntAct, SPIKE; PMID 17353931, 33961781, 17145710]

Intercellular roles and location: intracellular, receptor